Organism: Bos taurus
Type: enzyme
General function: Involved in heparan sulfate proteoglycan binding
Specific function: Cell surface proteoglycan that bears heparan sulfate.

Associated metabolites:
Heparan sulfate

Protein: Glypican 6 (gene GPC6, UniProt A1L539, BMDBP01576)